# Formate hydrogenlyase regulatory protein HycA (hycA, b2725, UniProt P0AEV4)

Organism: Escherichia coli K-12 MG1655
General function: transcription, DNA-templated
Specific function: Regulatory protein for the formate hydrogenlyase system. Could act by directly interacting with FhlA or by preventing the binding of FhlA to the upstream activatory sequence.

## Gene Ontology
Function: regulation of transcription, DNA-templated; transcription, DNA-templated